Organism: Aspergillus niger (strain ATCC MYA-4892 / CBS 513.88 / FGSC A1513)

Sub-pathway: all-trans-phytoene from geranylgeranyl diphosphate
Step 1 of 1: Bifunctional lycopene cyclase/phytoene synthase, gene An07g00800, UniProt A2QM49, EC 5.5.1.19, 2.5.1.32
  all-trans-lycopene = gamma-carotene [RHEA:32219]
  gamma-carotene = all-trans-beta-carotene [RHEA:32239]
  2 (2E,6E,10E)-geranylgeranyl diphosphate => 15-cis-phytoene + 2 diphosphate [RHEA:34475]
  2 (2E,6E,10E)-geranylgeranyl diphosphate => (1R,2R,3R)-prephytoene diphosphate + diphosphate [RHEA:22296]
  (1R,2R,3R)-prephytoene diphosphate => 15-cis-phytoene + diphosphate [RHEA:34479]
  Location: Membrane; Multi-pass membrane protein
  Evidence for the pathway: by similarity

Pathway: phytoene biosynthesis (carotenoid biosynthesis) in Aspergillus niger (strain ATCC MYA-4892 / CBS 513.88 / FGSC A1513).
